Curated chemical-gene interactions, Comparative Toxicogenomics Database (part 9 of 16)
Organism: Mus musculus

- [NFE2L2 protein affects the susceptibility to the compound] which affects the expression of POLR3C mRNA (PMID 30529165)
- [NFE2L2 protein affects the susceptibility to the compound] which affects the expression of POU2AF1 mRNA (PMID 30529165)
- [NFE2L2 protein affects the susceptibility to the compound] which affects the expression of PPA1 mRNA (PMID 30529165)
- [NFE2L2 protein affects the susceptibility to the compound] which affects the expression of PPAN mRNA (PMID 30529165)
- [NFE2L2 protein affects the susceptibility to the compound] which affects the expression of PPAP2B mRNA (PMID 30529165)
- [NFE2L2 protein affects the susceptibility to the compound] which affects the expression of PPBP mRNA (PMID 30529165)
- [NFE2L2 protein affects the susceptibility to the compound] which affects the expression of PPFIA4 mRNA (PMID 30529165)
- [NFE2L2 protein affects the susceptibility to the compound] which affects the expression of PPFIBP2 mRNA (PMID 30529165)
- [NFE2L2 protein affects the susceptibility to the compound] which affects the expression of PPL mRNA (PMID 30529165)
- [NFE2L2 protein affects the susceptibility to the compound] which affects the expression of PPM1K mRNA (PMID 30529165)
- [NFE2L2 protein affects the susceptibility to the compound] which affects the expression of PPME1 mRNA (PMID 30529165)
- [NFE2L2 protein affects the susceptibility to the compound] which affects the expression of PPP1R13L mRNA (PMID 30529165)
- [NFE2L2 protein affects the susceptibility to the compound] which affects the expression of PPP1R14B mRNA (PMID 30529165)
- [NFE2L2 protein affects the susceptibility to the compound] which affects the expression of PPP1R15A mRNA (PMID 30529165)
- [NFE2L2 protein affects the susceptibility to the compound] which affects the expression of PPP1R3C mRNA (PMID 30529165)
- [NFE2L2 protein affects the susceptibility to the compound] which affects the expression of PPP1R9A mRNA (PMID 30529165)
- [NFE2L2 protein affects the susceptibility to the compound] which affects the expression of PPRC1 mRNA (PMID 30529165)
- [NFE2L2 protein affects the susceptibility to the compound] which affects the expression of PRDM16 mRNA (PMID 30529165)
- [NFE2L2 protein affects the susceptibility to the compound] which affects the expression of PRDM1 mRNA (PMID 30529165)
- [NFE2L2 protein affects the susceptibility to the compound] which affects the expression of PRELID3B mRNA (PMID 30529165)
- [NFE2L2 protein affects the susceptibility to the compound] which affects the expression of PRELP mRNA (PMID 30529165)
- [NFE2L2 protein affects the susceptibility to the compound] which affects the expression of PRICKLE1 mRNA (PMID 30529165)
- [NFE2L2 protein affects the susceptibility to the compound] which affects the expression of PRKAR2B mRNA (PMID 30529165)
- [NFE2L2 protein affects the susceptibility to the compound] which affects the expression of PRKCI mRNA (PMID 30529165)
- [NFE2L2 protein affects the susceptibility to the compound] which affects the expression of PRKD2 mRNA (PMID 30529165)
- [NFE2L2 protein affects the susceptibility to the compound] which affects the expression of PRKDC mRNA (PMID 30529165)
- [NFE2L2 protein affects the susceptibility to the compound] which affects the expression of PRMT1 mRNA (PMID 30529165)
- [NFE2L2 protein affects the susceptibility to the compound] which affects the expression of PRMT3 mRNA (PMID 30529165)
- [NFE2L2 protein affects the susceptibility to the compound] which affects the expression of PRMT5 mRNA (PMID 30529165)
- [NFE2L2 protein affects the susceptibility to the compound] which affects the expression of PRMT6 mRNA (PMID 30529165)
- [NFE2L2 protein affects the susceptibility to the compound] which affects the expression of PRMT7 mRNA (PMID 30529165)
- [NFE2L2 protein affects the susceptibility to the compound] which affects the expression of PRR16 mRNA (PMID 30529165)
- [NFE2L2 protein affects the susceptibility to the compound] which affects the expression of PRR5L mRNA (PMID 30529165)
- [NFE2L2 protein affects the susceptibility to the compound] which affects the expression of PRRG1 mRNA (PMID 30529165)
- [NFE2L2 protein affects the susceptibility to the compound] which affects the expression of PRRX1 mRNA (PMID 30529165)
- [NFE2L2 protein affects the susceptibility to the compound] which affects the expression of PRSS22 mRNA (PMID 30529165)
- [NFE2L2 protein affects the susceptibility to the compound] which affects the expression of PRSS23 mRNA (PMID 30529165)
- [NFE2L2 protein affects the susceptibility to the compound] which affects the expression of PRXL2C mRNA (PMID 30529165)
- [NFE2L2 protein affects the susceptibility to the compound] which affects the expression of PSCA mRNA (PMID 30529165)
- [NFE2L2 protein affects the susceptibility to the compound] which affects the expression of PSD3 mRNA (PMID 30529165)
- [NFE2L2 protein affects the susceptibility to the compound] which affects the expression of PSMD8 mRNA (PMID 30529165)
- [NFE2L2 protein affects the susceptibility to the compound] which affects the expression of PSME3 mRNA (PMID 30529165)
- [NFE2L2 protein affects the susceptibility to the compound] which affects the expression of PSRC1 mRNA (PMID 30529165)
- [NFE2L2 protein affects the susceptibility to the compound] which affects the expression of PSTPIP1 mRNA (PMID 30529165)
- [NFE2L2 protein affects the susceptibility to the compound] which affects the expression of PTCH1 mRNA (PMID 30529165)
- [NFE2L2 protein affects the susceptibility to the compound] which affects the expression of PTGER4 mRNA (PMID 30529165)
- [NFE2L2 protein affects the susceptibility to the compound] which affects the expression of PTGES mRNA (PMID 30529165)
- [NFE2L2 protein affects the susceptibility to the compound] which affects the expression of PTGFR mRNA (PMID 30529165)
- [NFE2L2 protein affects the susceptibility to the compound] which affects the expression of PTGIR mRNA (PMID 30529165)
- [NFE2L2 protein affects the susceptibility to the compound] which affects the expression of PTGS1 mRNA (PMID 30529165)
- [NFE2L2 protein affects the susceptibility to the compound] which affects the expression of PTGS2 mRNA (PMID 30529165)
- [NFE2L2 protein affects the susceptibility to the compound] which affects the expression of PTPN13 mRNA (PMID 30529165)
- [NFE2L2 protein affects the susceptibility to the compound] which affects the expression of PTPN2 mRNA (PMID 30529165)
- [NFE2L2 protein affects the susceptibility to the compound] which affects the expression of PTPRD mRNA (PMID 30529165)
- [NFE2L2 protein affects the susceptibility to the compound] which affects the expression of PTRH1 mRNA (PMID 30529165)
- [NFE2L2 protein affects the susceptibility to the compound] which affects the expression of PTX3 mRNA (PMID 30529165)
- [NFE2L2 protein affects the susceptibility to the compound] which affects the expression of PURG mRNA (PMID 30529165)
- [NFE2L2 protein affects the susceptibility to the compound] which affects the expression of PUS1 mRNA (PMID 30529165)
- [NFE2L2 protein affects the susceptibility to the compound] which affects the expression of PUS7L mRNA (PMID 30529165)
- [NFE2L2 protein affects the susceptibility to the compound] which affects the expression of PUS7 mRNA (PMID 30529165)
- [NFE2L2 protein affects the susceptibility to the compound] which affects the expression of PVR mRNA (PMID 30529165)
- [NFE2L2 protein affects the susceptibility to the compound] which affects the expression of PVT1 mRNA (PMID 30529165)
- [NFE2L2 protein affects the susceptibility to the compound] which affects the expression of PWP1 mRNA (PMID 30529165)
- [NFE2L2 protein affects the susceptibility to the compound] which affects the expression of PWP2 mRNA (PMID 30529165)
- [NFE2L2 protein affects the susceptibility to the compound] which affects the expression of PYGB mRNA (PMID 30529165)
- [NFE2L2 protein affects the susceptibility to the compound] which affects the expression of PYHIN1 mRNA (PMID 30529165)
- [NFE2L2 protein affects the susceptibility to the compound] which affects the expression of QSOX1 mRNA (PMID 30529165)
- [NFE2L2 protein affects the susceptibility to the compound] which affects the expression of QTRT1 mRNA (PMID 30529165)
- [NFE2L2 protein affects the susceptibility to the compound] which affects the expression of R3HCC1 mRNA (PMID 30529165)
- [NFE2L2 protein affects the susceptibility to the compound] which affects the expression of RAB19 mRNA (PMID 30529165)
- [NFE2L2 protein affects the susceptibility to the compound] which affects the expression of RAB20 mRNA (PMID 30529165)
- [NFE2L2 protein affects the susceptibility to the compound] which affects the expression of RAB3D mRNA (PMID 30529165)
- [NFE2L2 protein affects the susceptibility to the compound] which affects the expression of RABGAP1L mRNA (PMID 30529165)
- [NFE2L2 protein affects the susceptibility to the compound] which affects the expression of RABGGTB mRNA (PMID 30529165)
- [NFE2L2 protein affects the susceptibility to the compound] which affects the expression of RAD23B mRNA (PMID 30529165)
- [NFE2L2 protein affects the susceptibility to the compound] which affects the expression of RAE1 mRNA (PMID 30529165)
- [NFE2L2 protein affects the susceptibility to the compound] which affects the expression of RALGPS2 mRNA (PMID 30529165)
- [NFE2L2 protein affects the susceptibility to the compound] which affects the expression of RAMP3 mRNA (PMID 30529165)
- [NFE2L2 protein affects the susceptibility to the compound] which affects the expression of RANBP1 mRNA (PMID 30529165)
- [NFE2L2 protein affects the susceptibility to the compound] which affects the expression of RANGRF mRNA (PMID 30529165)
- [NFE2L2 protein affects the susceptibility to the compound] which affects the expression of RASD1 mRNA (PMID 30529165)
- [NFE2L2 protein affects the susceptibility to the compound] which affects the expression of RASGEF1A mRNA (PMID 30529165)
- [NFE2L2 protein affects the susceptibility to the compound] which affects the expression of RASGRF2 mRNA (PMID 30529165)
- [NFE2L2 protein affects the susceptibility to the compound] which affects the expression of RASGRP1 mRNA (PMID 30529165)
- [NFE2L2 protein affects the susceptibility to the compound] which affects the expression of RASGRP3 mRNA (PMID 30529165)
- [NFE2L2 protein affects the susceptibility to the compound] which affects the expression of RASSF1 mRNA (PMID 30529165)
- [NFE2L2 protein affects the susceptibility to the compound] which affects the expression of RASSF3 mRNA (PMID 30529165)
- [NFE2L2 protein affects the susceptibility to the compound] which affects the expression of RAVER1 mRNA (PMID 30529165)
- [NFE2L2 protein affects the susceptibility to the compound] which affects the expression of RBL2 mRNA (PMID 30529165)
- [NFE2L2 protein affects the susceptibility to the compound] which affects the expression of RBM19 mRNA (PMID 30529165)
- [NFE2L2 protein affects the susceptibility to the compound] which affects the expression of RBM33 mRNA (PMID 30529165)
- [NFE2L2 protein affects the susceptibility to the compound] which affects the expression of RBMX2 mRNA (PMID 30529165)
- [NFE2L2 protein affects the susceptibility to the compound] which affects the expression of RCC1L mRNA (PMID 30529165)
- [NFE2L2 protein affects the susceptibility to the compound] which affects the expression of RDH11 mRNA (PMID 30529165)
- [NFE2L2 protein affects the susceptibility to the compound] which affects the expression of RDM1 mRNA (PMID 30529165)
- [NFE2L2 protein affects the susceptibility to the compound] which affects the expression of RECK mRNA (PMID 30529165)
- [NFE2L2 protein affects the susceptibility to the compound] which affects the expression of RELB mRNA (PMID 30529165)
- [NFE2L2 protein affects the susceptibility to the compound] which affects the expression of REL mRNA (PMID 30529165)
- [NFE2L2 protein affects the susceptibility to the compound] which affects the expression of REPS2 mRNA (PMID 30529165)
- [NFE2L2 protein affects the susceptibility to the compound] which affects the expression of RFC4 mRNA (PMID 30529165)
- [NFE2L2 protein affects the susceptibility to the compound] which affects the expression of RFTN2 mRNA (PMID 30529165)
- [NFE2L2 protein affects the susceptibility to the compound] which affects the expression of RGS16 mRNA (PMID 30529165)
- [NFE2L2 protein affects the susceptibility to the compound] which affects the expression of RHOC mRNA (PMID 30529165)
- [NFE2L2 protein affects the susceptibility to the compound] which affects the expression of RIDA mRNA (PMID 30529165)
- [NFE2L2 protein affects the susceptibility to the compound] which affects the expression of RIN1 mRNA (PMID 30529165)
- [NFE2L2 protein affects the susceptibility to the compound] which affects the expression of RIPK3 mRNA (PMID 30529165)
- [NFE2L2 protein affects the susceptibility to the compound] which affects the expression of RIPPLY3 mRNA (PMID 30529165)
- [NFE2L2 protein affects the susceptibility to the compound] which affects the expression of RMDN1 mRNA (PMID 30529165)
- [NFE2L2 protein affects the susceptibility to the compound] which affects the expression of RMDN2 mRNA (PMID 30529165)
- [NFE2L2 protein affects the susceptibility to the compound] which affects the expression of RMND5A mRNA (PMID 30529165)
- [NFE2L2 protein affects the susceptibility to the compound] which affects the expression of RNASE4 mRNA (PMID 30529165)
- [NFE2L2 protein affects the susceptibility to the compound] which affects the expression of RND3 mRNA (PMID 30529165)
- [NFE2L2 protein affects the susceptibility to the compound] which affects the expression of RNF144A mRNA (PMID 30529165)
- [NFE2L2 protein affects the susceptibility to the compound] which affects the expression of RNF145 mRNA (PMID 30529165)
- [NFE2L2 protein affects the susceptibility to the compound] which affects the expression of RNF167 mRNA (PMID 30529165)
- [NFE2L2 protein affects the susceptibility to the compound] which affects the expression of RNF186 mRNA (PMID 30529165)
- [NFE2L2 protein affects the susceptibility to the compound] which affects the expression of RNF43 mRNA (PMID 30529165)
- [NFE2L2 protein affects the susceptibility to the compound] which affects the expression of RNF4 mRNA (PMID 30529165)
- [NFE2L2 protein affects the susceptibility to the compound] which affects the expression of ROR1 mRNA (PMID 30529165)
- [NFE2L2 protein affects the susceptibility to the compound] which affects the expression of RPF2 mRNA (PMID 30529165)
- [NFE2L2 protein affects the susceptibility to the compound] which affects the expression of RPP30 mRNA (PMID 30529165)
- [NFE2L2 protein affects the susceptibility to the compound] which affects the expression of RPS27L mRNA (PMID 30529165)
- [NFE2L2 protein affects the susceptibility to the compound] which affects the expression of RRAS2 mRNA (PMID 30529165)
- [NFE2L2 protein affects the susceptibility to the compound] which affects the expression of RRP12 mRNA (PMID 30529165)
- [NFE2L2 protein affects the susceptibility to the compound] which affects the expression of RRP15 mRNA (PMID 30529165)
- [NFE2L2 protein affects the susceptibility to the compound] which affects the expression of RRP8 mRNA (PMID 30529165)
- [NFE2L2 protein affects the susceptibility to the compound] which affects the expression of RRS1 mRNA (PMID 30529165)
- [NFE2L2 protein affects the susceptibility to the compound] which affects the expression of RSL1D1 mRNA (PMID 30529165)
- [NFE2L2 protein affects the susceptibility to the compound] which affects the expression of RSPH14 mRNA (PMID 30529165)
- [NFE2L2 protein affects the susceptibility to the compound] which affects the expression of RSPO3 mRNA (PMID 30529165)
- [NFE2L2 protein affects the susceptibility to the compound] which affects the expression of RSRP1 mRNA (PMID 30529165)
- [NFE2L2 protein affects the susceptibility to the compound] which affects the expression of RTKN2 mRNA (PMID 30529165)
- [NFE2L2 protein affects the susceptibility to the compound] which affects the expression of RTL8C mRNA (PMID 30529165)
- [NFE2L2 protein affects the susceptibility to the compound] which affects the expression of RTN1 mRNA (PMID 30529165)
- [NFE2L2 protein affects the susceptibility to the compound] which affects the expression of RTN2 mRNA (PMID 30529165)
- [NFE2L2 protein affects the susceptibility to the compound] which affects the expression of RTN4RL2 mRNA (PMID 30529165)
- [NFE2L2 protein affects the susceptibility to the compound] which affects the expression of RTP3 mRNA (PMID 30529165)
- [NFE2L2 protein affects the susceptibility to the compound] which affects the expression of RUNDC3B mRNA (PMID 30529165)
- [NFE2L2 protein affects the susceptibility to the compound] which affects the expression of RYR2 mRNA (PMID 30529165)
- [NFE2L2 protein affects the susceptibility to the compound] which affects the expression of S100A14 mRNA (PMID 30529165)
- [NFE2L2 protein affects the susceptibility to the compound] which affects the expression of S100A4 mRNA (PMID 30529165)
- [NFE2L2 protein affects the susceptibility to the compound] which affects the expression of S100G mRNA (PMID 30529165)
- [NFE2L2 protein affects the susceptibility to the compound] which affects the expression of S1PR4 mRNA (PMID 30529165)
- [NFE2L2 protein affects the susceptibility to the compound] which affects the expression of SAA1 mRNA (PMID 30529165)
- [NFE2L2 protein affects the susceptibility to the compound] which affects the expression of SAA2 mRNA (PMID 30529165)
- [NFE2L2 protein affects the susceptibility to the compound] which affects the expression of SAA3 mRNA (PMID 30529165)
- [NFE2L2 protein affects the susceptibility to the compound] which affects the expression of SARS1 mRNA (PMID 30529165)
- [NFE2L2 protein affects the susceptibility to the compound] which affects the expression of SAT1 mRNA (PMID 30529165)
- [NFE2L2 protein affects the susceptibility to the compound] which affects the expression of SCD2 mRNA (PMID 30529165)
- [NFE2L2 protein affects the susceptibility to the compound] which affects the expression of SCN3A mRNA (PMID 30529165)
- [NFE2L2 protein affects the susceptibility to the compound] which affects the expression of SCN7A mRNA (PMID 30529165)
- [NFE2L2 protein affects the susceptibility to the compound] which affects the expression of SCUBE2 mRNA (PMID 30529165)
- [NFE2L2 protein affects the susceptibility to the compound] which affects the expression of SDAD1 mRNA (PMID 30529165)
- [NFE2L2 protein affects the susceptibility to the compound] which affects the expression of SDCBP2 mRNA (PMID 30529165)
- [NFE2L2 protein affects the susceptibility to the compound] which affects the expression of SEC14L3 mRNA (PMID 30529165)
- [NFE2L2 protein affects the susceptibility to the compound] which affects the expression of SEC14L4 mRNA (PMID 30529165)
- [NFE2L2 protein affects the susceptibility to the compound] which affects the expression of SEC16B mRNA (PMID 30529165)
- [NFE2L2 protein affects the susceptibility to the compound] which affects the expression of SELE mRNA (PMID 30529165)
- [NFE2L2 protein affects the susceptibility to the compound] which affects the expression of SELENBP1 mRNA (PMID 30529165)
- [NFE2L2 protein affects the susceptibility to the compound] which affects the expression of SELENOI mRNA (PMID 30529165)
- [NFE2L2 protein affects the susceptibility to the compound] which affects the expression of SELP mRNA (PMID 30529165)
- [NFE2L2 protein affects the susceptibility to the compound] which affects the expression of SEMA3C mRNA (PMID 30529165)
- [NFE2L2 protein affects the susceptibility to the compound] which affects the expression of SEMA4F mRNA (PMID 30529165)
- [NFE2L2 protein affects the susceptibility to the compound] which affects the expression of SEMA6B mRNA (PMID 30529165)
- [NFE2L2 protein affects the susceptibility to the compound] which affects the expression of SEPTIN4 mRNA (PMID 30529165)
- [NFE2L2 protein affects the susceptibility to the compound] which affects the expression of SERGEF mRNA (PMID 30529165)
- [NFE2L2 protein affects the susceptibility to the compound] which affects the expression of SERINC5 mRNA (PMID 30529165)
- [NFE2L2 protein affects the susceptibility to the compound] which affects the expression of SERPINA3M mRNA (PMID 30529165)
- [NFE2L2 protein affects the susceptibility to the compound] which affects the expression of SERPINA3N mRNA (PMID 30529165)
- [NFE2L2 protein affects the susceptibility to the compound] which affects the expression of SERPINB8 mRNA (PMID 30529165)
- [NFE2L2 protein affects the susceptibility to the compound] which affects the expression of SERPINB9B mRNA (PMID 30529165)
- [NFE2L2 protein affects the susceptibility to the compound] which affects the expression of SERPINE1 mRNA (PMID 30529165)
- [NFE2L2 protein affects the susceptibility to the compound] which affects the expression of SERTAD1 mRNA (PMID 30529165)
- [NFE2L2 protein affects the susceptibility to the compound] which affects the expression of SERTAD4 mRNA (PMID 30529165)
- [NFE2L2 protein affects the susceptibility to the compound] which affects the expression of SESN1 mRNA (PMID 30529165)
- [NFE2L2 protein affects the susceptibility to the compound] which affects the expression of SESN2 mRNA (PMID 30529165)
- [NFE2L2 protein affects the susceptibility to the compound] which affects the expression of SETD1B mRNA (PMID 30529165)
- [NFE2L2 protein affects the susceptibility to the compound] which affects the expression of SETD7 mRNA (PMID 30529165)
- [NFE2L2 protein affects the susceptibility to the compound] which affects the expression of SFN mRNA (PMID 30529165)
- [NFE2L2 protein affects the susceptibility to the compound] which affects the expression of SFTPA1 mRNA (PMID 30529165)
- [NFE2L2 protein affects the susceptibility to the compound] which affects the expression of SGMS2 mRNA (PMID 30529165)
- [NFE2L2 protein affects the susceptibility to the compound] which affects the expression of SGPL1 mRNA (PMID 30529165)
- [NFE2L2 protein affects the susceptibility to the compound] which affects the expression of SH3D19 mRNA (PMID 30529165)
- [NFE2L2 protein affects the susceptibility to the compound] which affects the expression of SH3PXD2B mRNA (PMID 30529165)
- [NFE2L2 protein affects the susceptibility to the compound] which affects the expression of SH3TC2 mRNA (PMID 30529165)
- [NFE2L2 protein affects the susceptibility to the compound] which affects the expression of SHB mRNA (PMID 30529165)
- [NFE2L2 protein affects the susceptibility to the compound] which affects the expression of SHH mRNA (PMID 30529165)
- [NFE2L2 protein affects the susceptibility to the compound] which affects the expression of SHISA2 mRNA (PMID 30529165)
- [NFE2L2 protein affects the susceptibility to the compound] which affects the expression of SHISA4 mRNA (PMID 30529165)
- [NFE2L2 protein affects the susceptibility to the compound] which affects the expression of SHMT2 mRNA (PMID 30529165)
- [NFE2L2 protein affects the susceptibility to the compound] which affects the expression of SHQ1 mRNA (PMID 30529165)
- [NFE2L2 protein affects the susceptibility to the compound] which affects the expression of SIGLECG mRNA (PMID 30529165)
- [NFE2L2 protein affects the susceptibility to the compound] which affects the expression of SIPA1L1 mRNA (PMID 30529165)
- [NFE2L2 protein affects the susceptibility to the compound] which affects the expression of SIX5 mRNA (PMID 30529165)
- [NFE2L2 protein affects the susceptibility to the compound] which affects the expression of SLC15A3 mRNA (PMID 30529165)
- [NFE2L2 protein affects the susceptibility to the compound] which affects the expression of SLC16A6 mRNA (PMID 30529165)
- [NFE2L2 protein affects the susceptibility to the compound] which affects the expression of SLC16A9 mRNA (PMID 30529165)
- [NFE2L2 protein affects the susceptibility to the compound] which affects the expression of SLC18B1 mRNA (PMID 30529165)
- [NFE2L2 protein affects the susceptibility to the compound] which affects the expression of SLC19A1 mRNA (PMID 30529165)
- [NFE2L2 protein affects the susceptibility to the compound] which affects the expression of SLC19A2 mRNA (PMID 30529165)
- [NFE2L2 protein affects the susceptibility to the compound] which affects the expression of SLC20A1 mRNA (PMID 30529165)
- [NFE2L2 protein affects the susceptibility to the compound] which affects the expression of SLC22A23 mRNA (PMID 30529165)
- [NFE2L2 protein affects the susceptibility to the compound] which affects the expression of SLC22A3 mRNA (PMID 30529165)
- [NFE2L2 protein affects the susceptibility to the compound] which affects the expression of SLC23A1 mRNA (PMID 30529165)
- [NFE2L2 protein affects the susceptibility to the compound] which affects the expression of SLC24A3 mRNA (PMID 30529165)
- [NFE2L2 protein affects the susceptibility to the compound] which affects the expression of SLC25A23 mRNA (PMID 30529165)
- [NFE2L2 protein affects the susceptibility to the compound] which affects the expression of SLC25A25 mRNA (PMID 30529165)
- [NFE2L2 protein affects the susceptibility to the compound] which affects the expression of SLC25A33 mRNA (PMID 30529165)
- [NFE2L2 protein affects the susceptibility to the compound] which affects the expression of SLC25A34 mRNA (PMID 30529165)
- [NFE2L2 protein affects the susceptibility to the compound] which affects the expression of SLC2A12 mRNA (PMID 30529165)
- [NFE2L2 protein affects the susceptibility to the compound] which affects the expression of SLC2A13 mRNA (PMID 30529165)
- [NFE2L2 protein affects the susceptibility to the compound] which affects the expression of SLC2A1 mRNA (PMID 30529165)
- [NFE2L2 protein affects the susceptibility to the compound] which affects the expression of SLC2A4RG-PS mRNA (PMID 30529165)
- [NFE2L2 protein affects the susceptibility to the compound] which affects the expression of SLC34A2 mRNA (PMID 30529165)
- [NFE2L2 protein affects the susceptibility to the compound] which affects the expression of SLC35G1 mRNA (PMID 30529165)
- [NFE2L2 protein affects the susceptibility to the compound] which affects the expression of SLC36A2 mRNA (PMID 30529165)
- [NFE2L2 protein affects the susceptibility to the compound] which affects the expression of SLC38A5 mRNA (PMID 30529165)
- [NFE2L2 protein affects the susceptibility to the compound] which affects the expression of SLC39A14 mRNA (PMID 30529165)
- [NFE2L2 protein affects the susceptibility to the compound] which affects the expression of SLC39A4 mRNA (PMID 30529165)
- [NFE2L2 protein affects the susceptibility to the compound] which affects the expression of SLC3A2 mRNA (PMID 30529165)
- [NFE2L2 protein affects the susceptibility to the compound] which affects the expression of SLC41A2 mRNA (PMID 30529165)
- [NFE2L2 protein affects the susceptibility to the compound] which affects the expression of SLC44A3 mRNA (PMID 30529165)
- [NFE2L2 protein affects the susceptibility to the compound] which affects the expression of SLC4A1 mRNA (PMID 30529165)
- [NFE2L2 protein affects the susceptibility to the compound] which affects the expression of SLC4A5 mRNA (PMID 30529165)
- [NFE2L2 protein affects the susceptibility to the compound] which affects the expression of SLC6A14 mRNA (PMID 30529165)
- [NFE2L2 protein affects the susceptibility to the compound] which affects the expression of SLC7A10 mRNA (PMID 30529165)
- [NFE2L2 protein affects the susceptibility to the compound] which affects the expression of SLC7A1 mRNA (PMID 30529165)
- [NFE2L2 protein affects the susceptibility to the compound] which affects the expression of SLC7A5 mRNA (PMID 30529165)
- [NFE2L2 protein affects the susceptibility to the compound] which affects the expression of SLC7A6 mRNA (PMID 30529165)
- [NFE2L2 protein affects the susceptibility to the compound] which affects the expression of SLCO4A1 mRNA (PMID 30529165)
- [NFE2L2 protein affects the susceptibility to the compound] which affects the expression of SLN mRNA (PMID 30529165)
- [NFE2L2 protein affects the susceptibility to the compound] which affects the expression of SLPI mRNA (PMID 30529165)
- [NFE2L2 protein affects the susceptibility to the compound] which affects the expression of SMARCA2 mRNA (PMID 30529165)
- [NFE2L2 protein affects the susceptibility to the compound] which affects the expression of SMIM3 mRNA (PMID 30529165)
- [NFE2L2 protein affects the susceptibility to the compound] which affects the expression of SMN1 mRNA (PMID 30529165)
- [NFE2L2 protein affects the susceptibility to the compound] which affects the expression of SMPX mRNA (PMID 30529165)
- [NFE2L2 protein affects the susceptibility to the compound] which affects the expression of SMYD2 mRNA (PMID 30529165)
- [NFE2L2 protein affects the susceptibility to the compound] which affects the expression of SMYD5 mRNA (PMID 30529165)
- [NFE2L2 protein affects the susceptibility to the compound] which affects the expression of SNAI2 mRNA (PMID 30529165)
- [NFE2L2 protein affects the susceptibility to the compound] which affects the expression of SNCA mRNA (PMID 30529165)
- [NFE2L2 protein affects the susceptibility to the compound] which affects the expression of SNED1 mRNA (PMID 30529165)
- [NFE2L2 protein affects the susceptibility to the compound] which affects the expression of SNHG11 mRNA (PMID 30529165)
- [NFE2L2 protein affects the susceptibility to the compound] which affects the expression of SNHG12 mRNA (PMID 30529165)
- [NFE2L2 protein affects the susceptibility to the compound] which affects the expression of SNHG14 mRNA (PMID 30529165)
- [NFE2L2 protein affects the susceptibility to the compound] which affects the expression of SNHG1 mRNA (PMID 30529165)

Compound: Oxygen (MeSH D010100)
